Organism: Rhizobiales
Source: RegPrecise 3
Regulator type: RNA regulatory element
Genomes: Mesorhizobium loti MAFF303099 (3 genes); Rhizobium sp. NGR234 (2 genes); Brucella melitensis 16M (1 genes); Xanthobacter autotrophicus Py2 (1 genes); Agrobacterium tumefaciens str. C58 (Cereon) (2 genes); Rhizobium leguminosarum bv. viciae 3841 (2 genes); Bradyrhizobium japonicum USDA 110 (3 genes); Rhodopseudomonas palustris CGA009 (3 genes); Mesorhizobium sp. BNC1 (2 genes); Sinorhizobium meliloti 1021 (2 genes); Bradyrhizobium sp. BTAi1 (3 genes); Nitrobacter winogradskyi Nb-255 (3 genes); Rhizobium etli CFN 42 (2 genes); Azorhizobium caulinodans ORS 571 (1 genes)

Regulated gene orthologs, most conserved first:
- metY (O-succinylhomoserine sulfhydrylase (EC 2.5.1.48) / O-acetylhomoserine sulfhydrylase (EC 2.5.1.49)): 14 of 14 genomes (mll5651, NGR_c01560, BMEI1617, Xaut_0471, Atu0432, RL0554, bll1105, RPA4766, Meso_0098, SMc02217, BBta_0768, Nwi_0139, RHE_CH00522, AZC_4021)
- metA (Homoserine O-succinyltransferase (EC 2.3.1.46)): 6 of 14 genomes (NGR_c31610, Atu2718, RL4606, Meso_3083, SMc03797, RHE_CH04033)
- metX (Homoserine O-acetyltransferase (EC 2.3.1.31)): 5 of 14 genomes (mlr3538, blr1399, RPA4437, BBta_1186, Nwi_0585)
- metW (Methionine biosynthesis protein MetW): 5 of 14 genomes (mlr3539, blr1400, RPA4436, BBta_1187, Nwi_0586)

Regulog: SAM_alpha - Rhizobiales
Biological process: Methionine biosynthesis
Effector: S-adenosylmethionine
Regulator family: RF00521
